CPD-17990 (cpd36567) in ModelSEED biochemistry

formula C49H69N8O15PR2S, charge 0; SMILES *[NH2+][C@@H](COP(=O)([O-])OCC(C)(C)[C@@H](O)C(=O)NCCC(=O)NCCSC(=O)[C@H](CCCCCC(=O)[O-])NC(=O)[C@H]1CCCCN1C(=O)[C@H](Cc1ccccc1)NC(=O)[C@@H]([NH3+])Cc1cn(OC)c2ccccc12)C(*)=O

Synonyms: an apicidin F-[acp]

MetaCyc CPD-17990

Formed in:
- 3 ATP + L-Phenylalanine + L-2-aminooctanedioate + 9-N-methoxy-tryptophan + CPD-17983 <=> 3 PPi + 3 AMP + 3 H+ + CPD-17990 (rxn42832)
Consumed in:
- CPD-17990 <=> ACP + apicidin F (rxn44528)